MNXR169595: reaction in the MetaNetX namespace

Reaction: (8S,15S)-dihydroperoxy-(5Z,9E,11Z,13E)-eicosatetraenoate (MNXM39469) = (15S)-hydroperoxy-(5Z,8Z,11Z,13E)-eicosatetraenoate (MNXM730447) + O2 (MNXM735438)
Mass and charge balanced.
Compounds:
- (8S,15S)-dihydroperoxy-(5Z,9E,11Z,13E)-eicosatetraenoate (MNXM39469; chebi:133899), C20H31O6, charge -1, SMILES CCCCC[C@@H](/C=C/C=C\C=C\[C@H](C/C=C\CCCC(=O)[O-])OO)OO
- (15S)-hydroperoxy-(5Z,8Z,11Z,13E)-eicosatetraenoate (MNXM730447; chebi:57446), C20H31O4, charge -1, SMILES CCCCC[C@@H](/C=C/C=C\C/C=C\C/C=C\CCCC(=O)[O-])OO
- O2 (MNXM735438; chebi:15379), O2, charge 0, SMILES O=O

The same reaction in each source database:
- Rhea 50972: (15S)-hydroperoxy-(5Z,8Z,11Z,13E)-eicosatetraenoate + O2 = (8S,15S)-dihydroperoxy-(5Z,9E,11Z,13E)-eicosatetraenoate
